Oxaloacetates
Mus musculus, Comparative Toxicogenomics Database, MeSH D010071

Interactions in context:
- Oxaloacetates inhibits the reaction [SLC22A7 protein results in increased uptake of Glutarates] (PMID 12065749)
